Organism: Leptospira borgpetersenii serovar Hardjo-bovis (strain L550)

Member: 3-deoxy-manno-octulosonate cytidylyltransferase, gene kdsB (LBL_2738), UniProt Q04XW6, EC 2.7.7.38
  3-deoxy-alpha-D-manno-oct-2-ulosonate + CTP = CMP-3-deoxy-beta-D-manno-octulosonate + diphosphate [RHEA:23448]
  Location: Cytoplasm
  Evidence for the pathway: by sequence model

Pathway: lipopolysaccharide biosynthesis (bacterial outer membrane biogenesis) in Leptospira borgpetersenii serovar Hardjo-bovis (strain L550).
